Signaling Pathways Regulated by UBR Box-Containing E3 Ligases
Signaling Pathways Regulated by UBR Box-Containing E3 Ligases. Jung Gi Kim, et al. Int J Mol Sci. 2021 Aug;22(15):8323. PMC8346999, F11

UBR1/2 mediated SDE2’s C-terminal fragment degradation upon replication stress, leading to recovering a stalled replication fork. The irradiation of cells with ultraviolet C, one of the causes of DNA replication stress, results in DNA lesions that block replication. The Arg/N-degron pathway is involved in counteracting DNA replication stress. Monoubiquitination of PCNA plays a vital role in coordinating DNA repair against replication-blocked lesions by providing a platform to recruit factors necessary for DNA repair. To counteract DNA replication stress, the C-terminal fragment of SDE2 needs to be degraded (A). Under UV-induced replication stress, SDE2 is targeted to the replication fork by interacting with PCNA through the PIP box of the UBL domain. After which, a C-terminal fragment of SDE2 (SDECt) is generated by the cleavage of the diglycine motif by DUB. Intriguingly, SDECt inhibits UV damage-inducible PCNA monoubiquitination by RAD18 ubiquitin E3 ligase. (B) Damage-inducible SDE2 Ct phosphorylation of Ser266 or Thr319, or both by ATR. (C) SDE2Ct, which has an N-terminal lysine, is recognized by UBR1 and UBR2 for polyubiquitination. In addition, phosphorylated SDE2Ct facilitates the interaction of p97UFD1-NPL4 and enables the extraction of ubiquitinated SDE2Ct from chromatin. (D) Consequently, degradation of SDECt by the Arg/N-degron pathway-ATR- p97UFD1-NPL4 axis promotes the monoubiquitination of PCNA by RAD18 E3 ligase, leading to DNA damage bypass, stalled fork recovery, and S phase progression.

Text mining of the figure suggests these Homo sapiens genes: SDE2, PCNA, UBR1, UBR2, RAD18, ATR
